Organism: Homo sapiens

Regulation collected from pathway and interaction resources:
1. AR (Androgen receptor) activates (majority of sources) or inhibits [this gene product] [TransmiR; PMID 18056640, 23503464, 25728837]
2. MYC (Myc proto-oncogene protein) represses transcription of [this gene product] [TransmiR; PMID 21059911, 23527180]
3. NFE2L2 (Nuclear factor erythroid 2-related factor 2) induces transcription of [this gene product] [TransmiR; PMID 24176857, 25323587]
4. APEX1 (DNA repair nuclease/redox regulator APEX1) induces transcription of [this gene product] [TransmiR; PMID 25728837]
5. CEBPA (CCAAT/enhancer-binding protein alpha) induces transcription of [this gene product] [TransmiR; PMID 25982911]
6. CTCF (Transcriptional repressor CTCF) regulates transcription of [this gene product] [TransmiR; PMID 23056006]
7. HOXA10 (Homeobox protein Hox-A10) induces transcription of [this gene product] [TransmiR; PMID 24736844]
8. MITF (Microphthalmia-associated transcription factor) regulates transcription of [this gene product] [TransmiR; PMID 19056895]
9. NFKB1 (Nuclear factor NF-kappa-B p105 subunit) induces transcription of [this gene product] [TransmiR; PMID 24418602]
10. NSUN2 (RNA cytosine C(5)-methyltransferase NSUN2) represses transcription of [this gene product] [TransmiR; PMID 25047833]
11. OGG1 (N-glycosylase/DNA lyase) induces transcription of [this gene product] [TransmiR; PMID 25728837]
12. POU5F1 (POU domain, class 5, transcription factor 1) induces transcription of [this gene product] [TransmiR; PMID 23928699]
13. RELA (Transcription factor p65) induces transcription of [this gene product] [TransmiR; PMID 20144951]
14. STAT3 (Signal transducer and activator of transcription 3) induces transcription of [this gene product] [TransmiR; PMID 24341525]
15. TCF4 (Transcription factor 4) induces transcription of [this gene product] [TransmiR; PMID 26968260]

Target: hsa-miR-125b
Identifier: MIMAT0000423